Regulated entity: Embryonic stem cell-specific SWI/SNF
Type: complex
Organism: Homo sapiens
Identifier: SIGNOR-C484
Members: ARID1A, ACTL6A, SMARCA4, ACTB, SMARCB1, BCL7A, PHF10, BCL7C, DPF2, SMARCC1, SMARCE1, SMARCD1, BCL7B

Curated causal relations that act on it:
ACTB (Actin, cytoplasmic 1) is a component of Embryonic stem cell-specific SWI/SNF (complex).
  Evidence (PMID 19279220; Mus musculus, embryonic stem cell): An embryonic stem cell chromatin remodeling complex, esBAF, is essential for embryonic stem cell self-renewal and pluripotency

ACTL6A (Actin-like protein 6A) is a component of Embryonic stem cell-specific SWI/SNF (complex).
  Evidence (PMID 19279220; Mus musculus, embryonic stem cell): An embryonic stem cell chromatin remodeling complex, esBAF, is essential for embryonic stem cell self-renewal and pluripotency

ARID1A (AT-rich interactive domain-containing protein 1A) is a component of Embryonic stem cell-specific SWI/SNF (complex).
  Evidence (PMID 19279220; Mus musculus, embryonic stem cell): An embryonic stem cell chromatin remodeling complex, esBAF, is essential for embryonic stem cell self-renewal and pluripotency. Here, we show that BAF complexes are required for the self-renewal and pluripotency of mouse ES cells but not for the proliferation of fibroblasts or other cells. Proteomic studies reveal that ES cells express distinctive complexes (esBAF) defined by the presence of Brg (Brahma-related gene), BAF155, and BAF60A, and the absence of Brm (Brahma), BAF170, and BAF60C.

BCL7A (B-cell CLL/lymphoma 7 protein family member A) is a component of Embryonic stem cell-specific SWI/SNF (complex).
  Evidence (PMID 19279220; Mus musculus, embryonic stem cell): An embryonic stem cell chromatin remodeling complex, esBAF, is essential for embryonic stem cell self-renewal and pluripotency

BCL7B (B-cell CLL/lymphoma 7 protein family member B) is a component of Embryonic stem cell-specific SWI/SNF (complex).
  Evidence (PMID 19279220; Mus musculus, embryonic stem cell): An embryonic stem cell chromatin remodeling complex, esBAF, is essential for embryonic stem cell self-renewal and pluripotency

BCL7C (B-cell CLL/lymphoma 7 protein family member C) is a component of Embryonic stem cell-specific SWI/SNF (complex).
  Evidence (PMID 19279220; Mus musculus, embryonic stem cell): An embryonic stem cell chromatin remodeling complex, esBAF, is essential for embryonic stem cell self-renewal and pluripotency

DPF2 (Zinc finger protein ubi-d4) is a component of Embryonic stem cell-specific SWI/SNF (complex).
  Evidence (PMID 19279220; Mus musculus, embryonic stem cell): An embryonic stem cell chromatin remodeling complex, esBAF, is essential for embryonic stem cell self-renewal and pluripotency

PHF10 (PHD finger protein 10) is a component of Embryonic stem cell-specific SWI/SNF (complex).
  Evidence (PMID 19279220; Mus musculus, embryonic stem cell): An embryonic stem cell chromatin remodeling complex, esBAF, is essential for embryonic stem cell self-renewal and pluripotency

SMARCA4 (SWI/SNF-related matrix-associated actin-dependent regulator of chromatin subfamily A member 4) is a component of Embryonic stem cell-specific SWI/SNF (complex).
  Evidence (PMID 19279220; Mus musculus, embryonic stem cell): An embryonic stem cell chromatin remodeling complex, esBAF, is essential for embryonic stem cell self-renewal and pluripotency

SMARCB1 (SWI/SNF-related matrix-associated actin-dependent regulator of chromatin subfamily B member 1) is a component of Embryonic stem cell-specific SWI/SNF (complex).
  Evidence (PMID 19279220; Mus musculus, embryonic stem cell): An embryonic stem cell chromatin remodeling complex, esBAF, is essential for embryonic stem cell self-renewal and pluripotency

SMARCC1 (SWI/SNF complex subunit SMARCC1) is a component of Embryonic stem cell-specific SWI/SNF (complex).
  Evidence (PMID 19279220; Mus musculus, embryonic stem cell): An embryonic stem cell chromatin remodeling complex, esBAF, is essential for embryonic stem cell self-renewal and pluripotency

SMARCD1 (SWI/SNF-related matrix-associated actin-dependent regulator of chromatin subfamily D member 1) is a component of Embryonic stem cell-specific SWI/SNF (complex).
  Evidence (PMID 19279220; Mus musculus, embryonic stem cell): An embryonic stem cell chromatin remodeling complex, esBAF, is essential for embryonic stem cell self-renewal and pluripotency

SMARCE1 (SWI/SNF-related matrix-associated actin-dependent regulator of chromatin subfamily E member 1) is a component of Embryonic stem cell-specific SWI/SNF (complex).
  Evidence (PMID 19279220; Mus musculus, embryonic stem cell): An embryonic stem cell chromatin remodeling complex, esBAF, is essential for embryonic stem cell self-renewal and pluripotency